Pathway: glycolysis
Organism: Naegleria fowleri (Brain eating amoeba)

Class: Carbohydrate degradation

Sub-pathway: D-glyceraldehyde 3-phosphate and glycerone phosphate from D-glucose
Step 3 of 4: Pyrophosphate--fructose 6-phosphate 1-phosphotransferase, UniProt Q27705, EC 2.7.1.90
  beta-D-fructose 6-phosphate + diphosphate = beta-D-fructose 1,6-bisphosphate + phosphate + H(+) [RHEA:13613] PMID:8391256
  Cofactors: Mg(2+), Mn(2+)
  Regulation: Activated by AMP. Probably promotes oligomerization of the enzyme.
  Location: Cytoplasm
  Function: Catalyzes the phosphorylation of D-fructose 6-phosphate, the first committing step of glycolysis. Uses inorganic phosphate (PPi) as phosphoryl donor instead of ATP like common ATP-dependent phosphofructokinases (ATP-PFKs), which renders the reaction reversible, and can thus function both in glycolysis and gluconeogenesis. Consistently, PPi-PFK can replace the enzymes of both the forward (ATP-PFK) and reverse (fructose-bisphosphatase (FBPase)) reactions.
  Evidence for the pathway: by sequence model

Sub-pathway: pyruvate from D-glyceraldehyde 3-phosphate
Step 1 of 5: Glyceraldehyde-3-phosphate dehydrogenase, UniProt P83601, EC 1.2.1.12
  D-glyceraldehyde 3-phosphate + phosphate + NAD(+) = (2R)-3-phospho-glyceroyl phosphate + NADH + H(+) [RHEA:10300]
  Location: Cytoplasm
